Compound: (25R)-3alpha,7alpha,12alpha-Trihydroxy-5beta-cholestan-26-oyl-CoA
KEGG compound C15613

[Properties]
Formula: C48H80N7O20P3S
Exact mass: 1199.4392
Mol weight: 1200.17

[Reactions]
(25R)-3alpha,7alpha,12alpha-Trihydroxy-5beta-cholestan-26-oyl-CoA + H2O + Acceptor <=> (24R,25R)-3alpha,7alpha,12alpha,24-Tetrahydroxy-5beta-cholestanoyl-CoA + Reduced acceptor (R07374, EC 1.17.99.3)
3alpha,7alpha,12alpha-Trihydroxy-5beta-cholestanoate + ATP + CoA <=> (25R)-3alpha,7alpha,12alpha-Trihydroxy-5beta-cholestan-26-oyl-CoA + AMP + Diphosphate (R08733, EC 6.2.1.7)
(25R)-3alpha,7alpha,12alpha-Trihydroxy-5beta-cholestan-26-oyl-CoA <=> (25S)-3alpha,7alpha,12alpha-Trihydroxy-5beta-cholestan-26-oyl-CoA (R08734, EC 5.1.99.4)

[Pathways]
Primary bile acid biosynthesis (map00120)
Metabolic pathways (map01100)

[Modules]
Bile acid biosynthesis, cholesterol => cholate/chenodeoxycholate (M00104)

[Networks]
beta-Oxidation in peroxisome (nt06021)

[Classification]
Lipids > ST  Sterol lipids > ST04 Bile acids and derivatives > ST0403 C27 bile acids, alcohols, and derivatives

[Cross-references]
PubChem: 17396604
ChEBI: 37642
LIPIDMAPS: LMST04030231
J-GLOBAL: J2.795.088D
